Curated chemical-gene interactions, Comparative Toxicogenomics Database
Organism: Homo sapiens

The compound results in decreased activity of protein:
- NPY1R (PMID 32956829)

Compound: BIBP 3226 (MeSH C092926)
